Pathway figure: Mimicking metabolic mechanisms of epigenetic regulation with small molecules
Paper: Metabolic Mechanisms of Epigenetic Regulation. Jordan L. Meier. ACS Chem Biol. ;8(12):2607-2621. PMC3918459, F5

Caption: Mimicking metabolic mechanisms of epigenetic regulation with small molecules. (a) Synthetic cofactors applied for inhibition of chromatin-modifying enzymes. Cofactor-derived portions of each molecule are highlighted in gold. (b) NAD+ salvage pathway and NAMPT inhibitors. Blockade of NAD+ salvage has been shown to deplete cellular NAD+ levels and inhibit SIRT HDAC activity. (c) Chemical inducer of dimerization approach used to localize genomic function of HP1, which stimulates local KMT and DNMT activity. NAMPT, nicotinamide phosphoribosyltransferase; NMNAT, nicotinamide mononucleotide adenyltransferase; HP-1, heterochromatin binding protein.
